Pathway figure: Recent Advances in Ovarian Cancer: Therapeutic Strategies, Potential Biomarkers, and Technological Improvements
Paper: Recent Advances in Ovarian Cancer: Therapeutic Strategies, Potential Biomarkers, and Technological Improvements. Salima Akter, et al. Cells. 2022 Feb;11(4):650. PMC8870715, F3
Possible Homo sapiens genes, matched automatically to the figure's text: LAMP2, LAMP1, UVRAG, ATG14, SIRT3, MTOR

Caption: Modulation of autophagy signaling in relation to Sirt3 and autophagy in ovarian cancer. Metformin-mediated Sirt3 overexpression triggers AMPK, which increases activation of LC3. Sirt3 is also involved in autophagy regulation through MAPK/JNK/mTOR autophagy pathway. Several autophagy-related genes, such as beclin-1, p62, LKB1, and VPS34 complex, stimulate autophagy initiation. Sirt3 also activates FOXO3a, which subsequently activates p62 and autophagy. Transcription factor p53 activates and promotes synthesis of autophagy proteins, and high cytoplasmic levels of p53 may result in inhibition of autophagosome formation.
